Heptaminol
KEGG drug group DG00236

Members:
D07158  Heptaminol (INN)
D08037  Heptaminol acefyllinate
D08038  Heptaminol hydrochloride

Comment:
ATC code: C01DX08
